MNXR157244: Fatty acid CoA thioesterase pentanoate

Reaction: pentanoate + CoA = Pentanoyl-CoA + H2O
Not balanced or not checked.

The same reaction in each source database:
- BiGG FACOAE50 (Fatty acid CoA thioesterase pentanoate): Coenzyme A + H+ + Pentanoate = H2O H2O + Pentanoyl-CoA
